ModelSEED biochemistry: compounds

tirucallol (cpd23809): formula C30H50O, charge 0, mass 426.0; SMILES CC(C)=CCC[C@H](C)[C@@H]1CC[C@]2(C)C3=C(CC[C@@]12C)[C@@]1(C)CC[C@H](O)C(C)(C)[C@@H]1CC3; InChIKey CAHGCLMLTWQZNJ-HGKXYCPESA-N; MetaCyc CPD-13277
isotirucallol (cpd23810): formula C30H50O, charge 0, mass 426.0; SMILES CC(C)=CCC[C@H](C)C1=C2CC[C@@H]3[C@@]4(C)CC[C@H](O)C(C)(C)[C@@H]4CC[C@@]3(C)[C@]2(C)CC1; InChIKey ISSSGGUZUSDMCE-REQHHNRLSA-N; MetaCyc CPD-13278
butyrospermol (cpd23811): formula C30H50O, charge 0, mass 426.0; SMILES CC(C)=CCC[C@@H](C)C1CC[C@]2(C)C3=CC[C@H]4C(C)(C)[C@@H](O)CC[C@]4(C)C3CC[C@@]12C; InChIKey DICCPNLDOZNSML-DNHVLNGWSA-N; MetaCyc CPD-13279
13betaH-malabarica-14(27),17,21-trien-3beta-ol (cpd23812): formula C30H50O, charge 0, mass 426.0; SMILES C=C(CC/C=C(\C)CCC=C(C)C)[C@H]1CC[C@H]2[C@@]1(C)CC[C@H]1C(C)(C)[C@@H](O)CC[C@]21C; InChIKey KHWWMKHRNJOWOY-AQRHDOMBSA-N; MetaCyc CPD-13280
dammara-20,24-dien-3beta-ol (cpd23813): formula C30H50O, charge 0, mass 426.0; SMILES C=C(CCC=C(C)C)C1CC[C@]2(C)[C@@H]1CC[C@@H]1[C@@]3(C)CC[C@H](O)C(C)(C)[C@@H]3CC[C@]12C; InChIKey WZAMDSBJONFHAO-XYXBCSEMSA-N; MetaCyc CPD-13281
fumigacin (cpd23814): formula C33H43O8, charge -1, mass 568.0; SMILES CC(=O)O[C@H]1C[C@@]2(C)[C@@H](CC[C@H]3[C@@]4(C)C=CC(=O)[C@@H](C)[C@@H]4[C@H](OC(C)=O)C(=O)[C@@]32C)/C1=C(\CCC=C(C)C)C(=O)[O-]; InChIKey MDFZYGLOIJNNRM-OAJDADRGSA-M; synonyms helvolic acid; MetaCyc CPD-13284
achilleol A (cpd23815): formula C30H50O, charge 0, mass 426.0; SMILES C=C1CC[C@H](O)C(C)(C)[C@@H]1CC/C(C)=C/CC/C=C(\C)CC/C=C(\C)CCC=C(C)C; InChIKey ANKPMKKGZZQDIC-HJSIMFEZSA-N; MetaCyc CPD-13286; reaction: Squalene 2,3-oxide => achilleol A (rxn57682)
3',4',5',6-tetrahydroxyaurone (cpd23816): formula C15H10O6, charge 0, mass 286.0; SMILES O=C1/C(=C/c2cc(O)c(O)c(O)c2)Oc2cc(O)ccc21; InChIKey SBVOOJGJEOGEBY-ACAGNQJTSA-N; MetaCyc CPD-13288
p-nitrophenyl-alpha-L-arabinofuranoside (cpd23820): formula C11H13NO7, charge 0, mass 271.0; SMILES O=[N+]([O-])c1ccc(O[C@@H]2O[C@@H](CO)[C@H](O)[C@H]2O)cc1; InChIKey DUYYBTBDYZXISX-UKKRHICBSA-N; synonyms 4-nitrophenyl-alpha-L-arabinofuranoside; PNP-alpha-L-arabinofuranoside; pNPalphaAraf; MetaCyc CPD-13294; reaction: H2O + p-nitrophenyl-alpha-L-arabinofuranoside <=> PNP + alpha-L-Arabinose (rxn41076)
2-methylindole (cpd23823): formula C9H9N, charge 0, mass 131.0; SMILES Cc1cc2ccccc2[nH]1; InChIKey BHNHHSOHWZKFOX-UHFFFAOYSA-N; MetaCyc CPD-13298
2H-pyrrole (cpd23824): formula C4H6N, charge 1, mass 67.0; SMILES C1=CC[NH+]=C1; InChIKey JZIBVTUXIVIFGC-UHFFFAOYSA-O; MetaCyc CPD-13301
3H-pyrrole (cpd23825): formula C4H5N, charge 0, mass 67.0; SMILES C1=CN=CC1; InChIKey VXIKDBJPBRMXBP-UHFFFAOYSA-N; MetaCyc CPD-13302
PR-imine (cpd23826): formula C17H21NO5, charge 0, mass 319.0; SMILES CC(=O)OC1[C@H]2O[C@H]2C2=CC3=NC(O)[C@@]4(C)O[C@@]34C[C@]2(C)[C@H]1C; InChIKey SBGVOJKUHUEKNQ-HNEAVGKGSA-N; synonyms Penicillium roqueforti imine; MetaCyc CPD-13304
2,6-diamino-4-hydroxy-5-formamidopyrimidine (cpd23830): formula C5H7N5O2, charge 0, mass 168.0; SMILES Nc1nc(N)c(NC=O)c(=O)[nH]1; InChIKey RUHWEHKVKUSJAF-UHFFFAOYSA-N; MetaCyc CPD-13317; reaction: H2O + DNA-containing-diamino-hydro-formamidops <=> 2,6-diamino-4-hydroxy-5-formamidopyrimidine + DNA-N (rxn18019)
(3E)-3-octen-2-one (cpd23831): formula C8H14O, charge 0, mass 126.0; SMILES CCCC/C=C/C(C)=O; InChIKey ZCFOBLITZWHNNC-VOTSOKGWSA-N; synonyms 3-octen-2-one; trans-3-octen-2-one; MetaCyc CPD-13321
(3E)-3-hepten-2-one (cpd23832): formula C7H12O, charge 0, mass 112.0; SMILES CCC/C=C/C(C)=O; InChIKey JHHZQADGLDKIPM-AATRIKPKSA-N; synonyms (E)-hept-3-en-2-one; 3-hepten-2-one; butylideneacetone; hept-3-en-2-one; methyl pentenyl ketone; MetaCyc CPD-13322
lycopanerols (cpd23835): synonyms a lycopanerol; MetaCyc CPD-13327
2-amino-3-butenoic acid (cpd23838): formula C4H7NO2, charge 0, mass 101.0; SMILES C=CC([NH3+])C(=O)[O-]; InChIKey RQVLGLPAZTUBKX-UHFFFAOYSA-N; synonyms 2-aminobut-3-enoic acid; D,L-vinylglycine; vinylglycine; MetaCyc CPD-13343
(S-(E))-2-amino-4-(2-aminoethoxy)-3-butenoic acid (cpd23841): formula C6H13N2O3, charge 1, mass 160.0; SMILES [NH3+]CCO/C=C/[C@H]([NH3+])C(=O)[O-]; InChIKey USGUVNUTPWXWBA-JRIXXDKMSA-O; synonyms (2S,3E)-2-amino-4-(2-aminoethoxy)but-3-enoate; AVG; Aviglycine; L-2-amino-4-(2'-aminoethoxy)-trans-3-butenoic acid; L-2-amino-4-(2-aminoethoxy)-trans-3-butenoic acid; L-trans-2-amino-4-(2-aminoethoxy)-3-butenoic acid; aminoethoxyvinylglycine; MetaCyc CPD-13353
(2E,4E,6E,8E,10E,12E,14E)-4,8,13-trimethylhexadeca-2,4,6,8,10,12,14-heptaenedial (cpd23847): formula C19H22O2, charge 0, mass 282.0; SMILES CC(/C=C/C=O)=C\C=C\C=C(C)\C=C\C=C(C)\C=C\C=O; InChIKey NZCSCAGBYIYATR-UXBHNABYSA-N; synonyms 10',6-diapocarotene-10',6-dial; 4,8,13-trimethylhexadeca-heptaenedial; MetaCyc CPD-13373; reaction: 2 O2 + Lycopene => Sulcatone + pseudoionone + (2E,4E,6E,8E,10E,12E,14E)-4,8,13-trimethylhexadeca-2,4,6,8,10,12,14-heptaenedial (rxn22865)
(4S,5R)-4-(dimethylamino)-5-hydroxyhexanal (cpd23852): formula C8H18NO2, charge 1, mass 159.0; SMILES C[C@@H](O)[C@H](CCC=O)[NH+](C)C; InChIKey SZGAAHDUAFVZSS-SFYZADRCSA-O; synonyms 4-dimethylamino-2,3,4,6-tetradeoxy-D-erythro-hexose; aldehydo-D-forosamine; D-forosamine; forosamine; MetaCyc CPD-13379, D-Forosamine
(-)-exo-alpha-bergamotene (cpd23856): formula C15H24, charge 0, mass 204.0; SMILES CC(C)=CCC[C@]1(C)[C@H]2CC=C(C)[C@@H]1C2; InChIKey YMBFCQPIMVLNIU-SOUVJXGZSA-N; synonyms (-)-trans-alpha-bergamotene; (1S,5S,6R)-2,6-dimethyl-6-(4-methylpent-3-en-1-yl)bicyclo[3.1.1]hept-2-ene; (1S,5S,6R)-alpha-bergamotene; (E)-alpha-bergamotene; exo-alpha-bergamotene; trans-alpha-bergamotene; KEGG C20811; MetaCyc CPD-13396; ChEBI 62756; reaction: Farnesyldiphosphate => PPi + (-)-exo-alpha-bergamotene (rxn25039)
(+)-exo-beta-bergamotene (cpd23858): formula C15H24, charge 0, mass 204.0; SMILES C=C1CC[C@H]2C[C@@H]1[C@]2(C)CCC=C(C)C; InChIKey DGZBGCMPRYFWFF-SOUVJXGZSA-N; synonyms (E)-beta-bergamotene; exo-beta-bergamotene; trans-beta-bergamotene; MetaCyc CPD-13402
DL-2-bromosuccinate (cpd23859): formula C4H3BrO4, charge -2, mass 197.0; SMILES O=C([O-])CC(Br)C(=O)[O-]; InChIKey QQWGVQWAEANRTK-UHFFFAOYSA-L; synonyms DL-bromosuccinic acid; bromosuccinate; bromosuccinic acid; MetaCyc CPD-13405
D,L-lactamide (cpd23860): formula C3H7NO2, charge 0, mass 89.0; SMILES CC(O)C(N)=O; InChIKey SXQFCVDSOLSHOQ-UHFFFAOYSA-N; MetaCyc CPD-13407
D-(+)-ribono-1,4-lactone (cpd23861): formula C5H8O5, charge 0, mass 148.0; SMILES O=C1O[C@H](CO)[C@@H](O)[C@H]1O; InChIKey CUOKHACJLGPRHD-BXXZVTAOSA-N; synonyms (3R,4S,5R)-3,4-dihydroxy-5-(hydroxymethyl)dihydrofuran-2(3H)-one; D-(+)-Ribonic acid gamma-lactone; D-(+)-ribonic acid gamma-lactone; D-Ribono-gamma-lactone; D-Ribonolactone; D-Ribopentono-1,4-lactone; D-ribonic acid-1,4-lactone; D-ribono-1,4-lactone; MetaCyc CPD-13413; ChEBI 74168; reaction: NADH + H+ + D-(+)-ribono-1,4-lactone <=> NAD + D-Ribose (rxn50581)
a-hydroxyglutaric acid-g-lactone (cpd23862): formula C5H5O4, charge -1, mass 130.0; SMILES O=C1CC[C@@H](C(=O)[O-])O1; InChIKey QVADRSWDTZDDGR-VKHMYHEASA-M; synonyms (2S)-5-oxo-2-oxolanecarboxylate; (2S)-5-oxooxolane-2-carboxylate; (2S)-5-oxotetrahydrofuran-2-carboxylate; (S)-alpha-hydroxyglutarate-gamma-lactone; alpha-hydroxyglutarate-gamma-lactone; alpha-hydroxyglutaric acid-gamma-lactone; tetrahydro-5-oxo-(2S)-2-furancarboxylate; tetrahydro-5-oxo-(2S)-2-furancarboxylic acid; MetaCyc CPD-13414; ChEBI 73673; reaction: H2O + a-hydroxyglutaric acid-g-lactone => H+ + 2-Hydroxyglutarate (rxn50501)
3,6-anhydro-2-O-sulfo-alpha-D-galactopyranosyl-(1->3)-4-O-sulfo-D-galactose (cpd23878): formula C12H18O16S2, charge -2, mass 484.0; SMILES O=S(=O)([O-])O[C@@H]1[C@H](O[C@H]2O[C@@H]3CO[C@@H]([C@H]3O)[C@H]2OS(=O)(=O)[O-])[C@@H](O)[C@H](O)O[C@@H]1CO; InChIKey CTNFROXWAZXRKW-VHBGUFLRSA-L; synonyms iota-neocarrabiose; MetaCyc CPD-13443
4-O-sulfo- beta-D-galactopyranosyl-(1->4)-3,6-anhydro-2-O-sulfo-D-galactose (cpd23879): formula C12H18O16S2, charge -2, mass 484.0; SMILES O=S(=O)([O-])O[C@@H]1[C@H]2OC[C@@H](O[C@@H]1O)[C@@H]2O[C@@H]1O[C@H](CO)[C@H](OS(=O)(=O)[O-])[C@H](O)[C@H]1O; InChIKey MWCCETPFHWJFDS-XWTDTOCNSA-L; synonyms iota-carrabiose; MetaCyc CPD-13444
iota-neocarratetraose sulfate (cpd23882): formula C24H34O31S4, charge -4, mass 950.0; SMILES O=S(=O)([O-])O[C@@H]1[C@H](O[C@H]2O[C@@H]3CO[C@@H]([C@H]3O[C@@H]3O[C@H](CO)[C@H](OS(=O)(=O)[O-])[C@H](O[C@H]4O[C@@H]5CO[C@@H]([C@H]5O)[C@H]4OS(=O)(=O)[O-])[C@H]3O)[C@H]2OS(=O)(=O)[O-])[C@@H](O)[C@H](O)O[C@@H]1CO; InChIKey QILNVJZKGZSQFJ-IXTYJRGDSA-J; MetaCyc CPD-13447; reaction: H2O + iota-Carrageenan <=> iota-neocarratetraose sulfate + iota-neocarrahexaose sulfate (rxn17935)
iota-neocarrahexaose sulfate (cpd23883): formula C36H50O46S6, charge -6, mass 1416.0; SMILES O=S(=O)([O-])O[C@@H]1[C@H](O[C@H]2O[C@@H]3CO[C@@H]([C@H]3O[C@@H]3O[C@H](CO)[C@H](OS(=O)(=O)[O-])[C@H](O[C@H]4O[C@@H]5CO[C@@H]([C@H]5O[C@@H]5O[C@H](CO)[C@H](OS(=O)(=O)[O-])[C@H](O[C@H]6O[C@@H]7CO[C@@H]([C@H]7O)[C@H]6OS(=O)(=O)[O-])[C@H]5O)[C@H]4OS(=O)(=O)[O-])[C@H]3O)[C@H]2OS(=O)(=O)[O-])[C@@H](O)[C@H](O)O[C@@H]1CO; InChIKey JKZMNXQJLUUIRT-YTZOPKLZSA-H; MetaCyc CPD-13448; reaction: H2O + iota-Carrageenan <=> iota-neocarratetraose sulfate + iota-neocarrahexaose sulfate (rxn17935)
meijicoccene (cpd23895): formula C32H54, charge 0, mass 438.0; SMILES C=CC(C)(/C=C/C(C)CCC1C(=C)CCC(C)C1(C)C)CC/C=C(\C)CCC(C)C(=C)C; InChIKey XXQORUYLYHOQDQ-CCVIDLEHSA-N; MetaCyc CPD-13466
cPMP hydrate (cpd23896): formula C10H13N5O8P, charge -1, mass 363.0; SMILES Nc1nc2c(c(=O)[nH]1)NC1C(N2)OC2COP(=O)([O-])OC2C1(O)O; InChIKey CZAKJJUNKNPTTO-UHFFFAOYSA-M; synonyms cyclic pyranopterin monophosphate hydrate; precursor Z hydrate; precursor-Zhydrate; MetaCyc CPD-13467
4,7,10,13,16,19,22,25-octacosaoctaenoic acid (cpd23897): formula C28H39O2, charge -1, mass 408.0; SMILES CC/C=C\C/C=C\C/C=C\C/C=C\C/C=C\C/C=C\C/C=C\C/C=C\CCC(=O)[O-]; InChIKey SOQKXJABGLKWQX-QNEHAWMZSA-M; synonyms octacosa-4,7,10,13,16,19,22,25-octaenoic acid; octacosa-4,7,10,16,19,22,25-octaenoate; octaene fatty acid; MetaCyc CPD-13468
alpha-D-glucosamine 6-phosphate (cpd23898): formula C6H13NO8P, charge -1, mass 259.0; SMILES [NH3+][C@@H]1[C@@H](O)[C@H](O)[C@@H](COP(=O)([O-])[O-])O[C@@H]1O; InChIKey XHMJOUIAFHJHBW-UKFBFLRUSA-M; synonyms 2-ammonio-2-deoxy-6-O-phosphonato-alpha-D-glucopyranose; 2-ammonio-2-deoxy-alpha-D-glucopyranose 6-phosphate(1-); 2-azaniumyl-2-deoxy-6-O-phosphonato-alpha-D-glucopyranose; alpha-D-glucosamine phosphate; alpha-D-glucosamine-6-phosphate; alpha-alpha-D-glucosamine-6-P; MetaCyc CPD-13469; ChEBI 75989; reaction: H2O + alpha-D-glucosamine 6-phosphate <=> NH3 + beta-D-Fructose 6-phosphate (rxn40734)
(3R,4S,5S,6R)-2-decoxy-6-(hydroxymethyl)oxane-3,4,5-triol (cpd23900): formula C16H32O6, charge 0, mass 320.0; SMILES CCCCCCCCCCO[C@@H]1O[C@H](CO)C(O)[C@H](O)C1O; InChIKey JDRSMPFHFNXQRB-CMTNHCDUSA-N; synonyms D-glucopyranoside, decyl; decyl D-glucopyranoside; decyl D-glucoside; decylglucoside; glucoside, decyl; MetaCyc CPD-13471
(4-aminophenyl)methanol (cpd23902): formula C7H9NO, charge 0, mass 123.0; SMILES Nc1ccc(CO)cc1; InChIKey AXKGIPZJYUNAIW-UHFFFAOYSA-N; synonyms 4-(hydroxymethyl)aniline; 4-aminobenzyl alcohol; p-aminobenzyl alcohol; MetaCyc CPD-13482
3-phosphonopropanoate (cpd23903): formula C3H5O5P, charge -2, mass 154.0; SMILES O=C([O-])CCP(=O)([O-])O; InChIKey NLBSQHGCGGFVJW-UHFFFAOYSA-L; synonyms 3-phosphonopropanoic acid; 3-phosphonopropionate; 3-phosphonopropionic acid; beta-phosphonopropionic acid; MetaCyc CPD-13488
3,3',3''-nitrilotris(propylamine) (cpd23906): formula C9H27N4, charge 3, mass 188.0; SMILES [NH3+]CCCN(CCC[NH3+])CCC[NH3+]; InChIKey QMXSDTGNCZVWTB-UHFFFAOYSA-Q; synonyms N',N'-bis(3-aminopropyl)propane-1,3-diamine; N,N-bis(3-aminopropyl)propane-1,3-diamine; N,N-bis(3-aminopropyl)trimethylenediamine; Mitsubishine; tris(3-aminopropyl)amine; MetaCyc CPD-13492
1-propanaminium, 3-amino-N,N,N-tris(3-aminopropyl)- (cpd23907): formula C12H36N5, charge 5, mass 246.0; SMILES [NH3+]CCC[N+](CCC[NH3+])(CCC[NH3+])CCC[NH3+]; InChIKey XJXHSXSKNSIRGP-UHFFFAOYSA-R; synonyms tetrakis(3-aminopropyl)ammonium; MetaCyc CPD-13493